Pathway: exopolysaccharide biosynthesis
Organism: Rhizobium leguminosarum bv. phaseoli

Class: Glycan metabolism

Member: Exopolysaccharide production repressor protein, gene exoX, UniProt P14801
  Location: Cell membrane; Single-pass membrane protein
  Function: Inhibition of exopolysaccharide synthesis (EPS) and nodulation ability (NOD).
